Organism: Phaeodactylum tricornutum (strain CCAP 1055/1)

Member: Thiazole synthase, gene thiG, UniProt A0T0L1, EC 2.8.1.10
  [ThiS sulfur-carrier protein]-C-terminal-Gly-aminoethanethioate + 2-iminoacetate + 1-deoxy-D-xylulose 5-phosphate = [ThiS sulfur-carrier protein]-C-terminal Gly-Gly + 2-[(2R,5Z)-2-carboxy-4-methylthiazol-5(2H)-ylidene]ethyl phosphate + 2 H2O + H(+) [RHEA:26297]
  Location: Plastid, chloroplast
  Evidence for the pathway: by sequence model

Pathway: thiamine diphosphate biosynthesis (cofactor biosynthesis) in Phaeodactylum tricornutum (strain CCAP 1055/1).
